LSS (Homo sapiens): relations recorded in Comparative Toxicogenomics Database
Gene-to-gene relations here were derived automatically, often by joining two papers through a shared chemical. They need not mean that one gene acts on the other.

LSS changes the state of ATP1A1 [PMID 12479229, 21106941]; ATP1A2 [PMID 12479229, 21106941]; ATP1A3 [PMID 12479229, 21106941, 24631656]; BAX [PMID 18247327, 21106941]; HSPD1 [PMID 18247327, 21106941]; IL6 [PMID 21106941, 33760381]; PARP1 [PMID 21106941, 24124520, 31436044]; PTK2 [PMID 11435898, 18247327, 20435043, 21106941, 31436044]; ROCK1 [PMID 20661774, 21106941]; ROCK2 [PMID 20661774, 21106941].
LSS controls production of ouabain [PMID 21106941].
LSS has its expression controlled by AHR [PMID 22234961].
LSS has its state changed by ABCB1 [PMID 25728017, 28903495]; ALAD [PMID 16341691, 19515364, 20510440, 28903495, 30025905, 30081045]; ALDH2 [PMID 28212632, 28903495]; BACH1 [PMID 28903495, 36096218]; GCLM [PMID 25728017, 28903495]; GSTT1 [PMID 25728017, 28903495]; HECTD4 [PMID 28212632, 28903495]; MT2A [PMID 22005883, 28903495]; MYL2 [PMID 28212632, 28903495]; SLC11A2 [PMID 25483413, 28903495]; SLC4A7 [PMID 17687451, 28903495]; STIM1 [PMID 24953315, 28903495]; TRPC1 [PMID 24953315, 28903495]; VDR [PMID 19515364, 20692022, 23433214, 28903495].
LSS is affected by 1-[(4-chlorophenyl)-phenylmethyl]-4-methylpiperazine [PMID 15342952]; 1-naphthyl isothiocyanate [PMID 27344345]; 17beta-estradiol [PMID 20660070]; 2,2',4,4'-Tetrabromodiphenyl ether [PMID 31173147]; 2,3,7,8-tetrachlorodibenzodioxine [PMID 20106945, 21570461, 22298810, 28922406, 34747641]; 22-Hydroxycholesterol [PMID 19426978]; 8-Br-cAMP [PMID 22079614]; Archazolid B [PMID 25218289]; Arsenic [PMID 35994080]; Bisphenol B [PMID 34186270]; CGP 52608 [PMID 28238834]; Copper [PMID 20971185]; Cuprizon [PMID 34122009]; Ganoderic acid A [PMID 29852127]; Gold [PMID 28433809]; N-nitrosodimethylamine [PMID 17547211]; Yessotoxin [PMID 30679557]; acrylamide [PMID 32763439]; afimoxifene [PMID 16849584]; aflatoxin B1 [PMID 19770486, 20106945, 21641981, 22100608, 27153756, 30157460]; amiodarone [PMID 15342952, 17567588, 19224547, 22291062, 24489787, 29248575]; amitriptyline [PMID 15342952, 17175557, 17567588]; antimony(0) [PMID 17547211]; arachidonic acid [PMID 16704987]; aristolochic acid A [PMID 33212167].
LSS is affected by avobenzone [PMID 31016361]; azoxystrobin [PMID 33512557]; benzatropine [PMID 34122009]; benzo[a]pyrene [PMID 19770486, 20106945, 21632981, 21871943, 22228805, 26238291 and 2 more]; benzo[e]pyrene [PMID 30157460]; beta-naphthoflavone [PMID 22234961]; bisphenol A [PMID 21786754, 21932408, 25168180, 25270620, 29275510, 30903817 and 4 more]; bisphenol F [PMID 34186270]; calcitriol [PMID 21592394]; cannabidiol [PMID 34122009]; chlorpromazine [PMID 15342952, 17175557]; cisplatin [PMID 27392435, 27594783]; clarithromycin [PMID 15342952]; clavulanic acid [PMID 34767876]; clomipramine [PMID 15342952]; clozapine [PMID 15342952, 17175557, 34122009]; cobalt dichloride [PMID 19320972, 19376846, 24386269, 24612858]; copper(II) sulfate [PMID 19549813]; cyclosporin A [PMID 19770486, 20106945, 25562108, 27344345]; deguelin [PMID 33512557]; diazinon [PMID 22964155]; dipotassium bis[mu-tartrato(4-)]diantimonate(2-) trihydrate [PMID 17547211]; doxepin [PMID 17567588]; doxorubicin [PMID 29803840]; epoxiconazole [PMID 34182286].
LSS is affected by erythromycin A [PMID 17175557]; ethanol [PMID 29432896]; ethyl methanesulfonate [PMID 23649840]; flecainide [PMID 17175557]; fluoxetine [PMID 15342952, 17567588, 37386098]; formaldehyde [PMID 23649840]; hydroquinone [PMID 31256213]; imipramine [PMID 15342952, 17567588]; isoflavones [PMID 17374662]; ivermectin [PMID 32959892]; ketoconazole [PMID 15342952, 17175557, 17567588]; lead(0) [PMID 28903495]; loratadine [PMID 15342952]; methapyrilene [PMID 30157460]; methyl methanesulfonate [PMID 23649840, 26011545]; methylarsonous acid [PMID 23487506]; methyltestosterone [PMID 27344345]; nickel atom [PMID 24768652, 25583101]; nickel dichloride [PMID 17547211]; obeticholic acid [PMID 27939613]; paracetamol [PMID 21420995]; pentamidine [PMID 15342952]; perfluorononanoic acid [PMID 32588087]; perfluorooctane-1-sulfonic acid [PMID 32588087, 36864359]; perfluorooctanoic acid [PMID 26879310, 30508572, 36864359].
LSS is affected by perhexiline [PMID 15342952, 17175557]; phenylpropanolamine [PMID 27756839]; poly(ethylene imine) [PMID 28433809]; potassium dichromate [PMID 23718831]; progesterone [PMID 18070364, 20660070, 23012394]; propiconazole [PMID 36291160]; quercetin [PMID 21632981]; rotenone [PMID 29955902, 32937126]; sertraline [PMID 15342952, 17567588]; sodium arsenite [PMID 25524072, 31532247, 34032870]; sotalol [PMID 15342952]; sulforaphane [PMID 34767876]; sunitinib [PMID 31533062]; tamoxifen [PMID 15342952, 15590111, 17567588]; tebuconazole [PMID 30458266, 36291160]; temozolomide [PMID 31758290]; testosterone [PMID 21592394]; thimerosal [PMID 27188386]; thioridazine [PMID 15342952, 17175557]; torkinib [PMID 30679557]; triacsin C [PMID 16704987]; trichostatin A [PMID 28542535]; troglitazone [PMID 25572481]; tunicamycin [PMID 22378314]; vorinostat [PMID 27188386].
LSS is affected by zimeldine [PMID 17175557]; zoledronic acid [PMID 18325729, 24714768].
LSS is in a complex with RORA.